Pathway: polypeptide chain elongation
Organism: Burkholderia cenocepacia (strain HI2424)

Class: Protein biosynthesis

Member: Elongation factor P, gene efp (Bcen2424_1141), UniProt A0K5W6
  Location: Cytoplasm
  Function: Involved in peptide bond synthesis. Stimulates efficient translation and peptide-bond synthesis on native or reconstituted 70S ribosomes in vitro. Probably functions indirectly by altering the affinity of the ribosome for aminoacyl-tRNA, thus increasing their reactivity as acceptors for peptidyl transferase.
  Evidence for the pathway: by sequence model
